Type: synthetic organic, approved drug

Targets:
5-HT1A receptor [HTR1A] (agonist, full agonist; pKi 6.4; human; PMID 10193663)
5-HT1B receptor [HTR1B] (agonist, partial agonist; pKi 6.9; human; PMID 10193663)
5-HT1D receptor [HTR1D] (agonist, full agonist; pKi 7.9; human; PMID 10193663)
5-ht1e receptor [HTR1E] (agonist, full agonist; pKi 6.8; human; PMID 10193663)
5-HT1F receptor [HTR1F] (agonist, full agonist; pKi 6.4-6.8; human; PMID 15900510, 10193663)

Ligand: rizatriptan